pyrSR-ypdC
Escherichia coli K-12 MG1655, RegulonDB 14.5

Location: 2498671-2501987, forward strand
Promoter sequences: the transcription start is the capital letter

Genes in order:
1. pyrS (b2380): sensor histidine kinase PyrS
2. pyrR (b2381): DNA-binding transcriptional activator PyrR
3. ypdC (b2382): putative AraC-type DNA-binding transcriptional regulator YpdC

Transcription units:
- pyrS, pyrR, ypdC. Weak evidence.
